# Alphabaculovirus poxin
KEGG ortholog K26446
Symbol: P26
EC: 3.1.-.-

Functional classification
- KEGG Orthology (KO) > Brite Hierarchies > Viral protein families > Viral proteins
- Viral proteins > dsDNA viruses > Autographa californica nuclear polyhedrosis virus

References
- Liu A et al. Nucleotide sequence of a portion of the Autographa californica nuclear polyhedrosis virus genome containing the EcoRI site-rich region (hr5) and an open  reading frame just 5' of the p10 gene. J Gen Virol 67 ( Pt 11):2565-70 (1986) PMID:3023539
- Eaglesham JB et al. Viral and metazoan poxins are cGAMP-specific nucleases that restrict cGAS-STING signalling. Nature 566:259-263 (2019) doi:10.1038/s41586-019-0928-6
